Reaction: [Reduced NADPH---hemoprotein reductase] (MNXM728239) + O2 (MNXM735438) + L-tyrosine (MNXM76) = [Oxidized NADPH---hemoprotein reductase] (MNXM729103) + N-hydroxy-L-tyrosine (MNXM731390) + H2O (WATER)
Not balanced or not checked.
Compounds:
- [Reduced NADPH---hemoprotein reductase] (MNXM728239; keggC:C03024)
- O2 (MNXM735438; chebi:15379), O2, charge 0, SMILES O=O
- L-tyrosine (MNXM76; chebi:58315), C9H11NO3, charge 0, SMILES [NH3+][C@@H](CC1=CC=C(O)C=C1)C(=O)[O-]
- [Oxidized NADPH---hemoprotein reductase] (MNXM729103; keggC:C03161)
- N-hydroxy-L-tyrosine (MNXM731390; chebi:58547), C9H10NO4, charge -1, SMILES O=C([O-])[C@H](CC1=CC=C(O)C=C1)NO
- H2O (WATER; mnx:WATER), H2O, charge 0, SMILES [H]O[H]

The same reaction in each source database:
- KEGG: L-Tyrosine + Oxygen + [Reduced NADPH---hemoprotein reductase] <=> N-Hydroxy-L-tyrosine + [Oxidized NADPH---hemoprotein reductase] + H2O

Names: L-tyrosine,[reduced NADPH-hemoprotein reductase]:oxygen oxidoreductase (N-hydroxylating); tyrosine N-monooxygenase
EC numbers: 1.14.14.36 (tyrosine N-monooxygenase)
Source identifiers: KEGG R00730
MetaNetX MNXR106656
